Reaction: UDP (MNXM1102128) + bis(beta-D-glucosyl) crocetin (MNXM4491) = UDP-alpha-D-glucose (MNXM1364019) + beta-D-glucosyl crocetin (MNXM2503)
Mass and charge balanced.
Compounds:
- UDP (MNXM1102128; chebi:58223), C9H11N2O12P2, charge -3, SMILES O=C1C=CN([C@@H]2O[C@H](COP(=O)([O-])OP(=O)([O-])[O-])[C@@H](O)[C@H]2O)C(=O)N1
- bis(beta-D-glucosyl) crocetin (MNXM4491; chebi:62768), C32H44O14, charge 0, SMILES CC(/C=C/C=C(\C)C(=O)O[C@@H]1O[C@H](CO)[C@@H](O)[C@H](O)[C@H]1O)=C\C=C\C=C(C)\C=C\C=C(/C)C(=O)O[C@@H]1O[C@H](CO)[C@@H](O)[C@H](O)[C@H]1O
- UDP-alpha-D-glucose (MNXM1364019; chebi:58885), C15H22N2O17P2, charge -2, SMILES O=C1C=CN([C@@H]2O[C@H](COP(=O)([O-])OP(=O)([O-])O[C@H]3O[C@H](CO)[C@@H](O)[C@H](O)[C@H]3O)[C@@H](O)[C@H]2O)C(=O)N1
- beta-D-glucosyl crocetin (MNXM2503; chebi:62766), C26H33O9, charge -1, SMILES CC(/C=C/C=C(\C)C(=O)[O-])=C\C=C\C=C(C)\C=C\C=C(/C)C(=O)O[C@@H]1O[C@H](CO)[C@@H](O)[C@H](O)[C@H]1O

The same reaction in each source database:
- KEGG: UDP-glucose + beta-D-Glucosyl crocetin <=> UDP + Bis(beta-D-glucosyl) crocetin
- MetaCyc: UDP-alpha-D-glucose + beta-D-glucosyl crocetin => bis(beta-D-glucosyl) crocetin + UDP
- Rhea: beta-D-glucosyl crocetin + UDP-alpha-D-glucose = bis(beta-D-glucosyl) crocetin + UDP
- ModelSEED: UDP-glucose + H+ + beta-D-Glucosyl crocetin = UDP + Bis(beta-D-glucosyl) crocetin
- ModelSEED: H+ + beta-D-Glucosyl crocetin + UDP-GLUCOSE = UDP + Bis(beta-D-glucosyl) crocetin

Names: UDP-glucose:beta-D-glucosylcrocetin 8'-O-D-glucosyltransferase; R09758; UDP-glucose:crocetin 8-O-D-glucosyltransferase; crocetin GTase; crocetin glucosyltransferase; RXN-8473.c
EC numbers: 2.4.1.271 (crocetin glucosyltransferase)
Source identifiers: KEGG R09758, MetaCyc RXN-8473, Rhea 31467, ModelSEED rxn16602, ModelSEED rxn24948
MetaNetX MNXR143680
